Curated chemical-gene interactions, Comparative Toxicogenomics Database
Organism: Homo sapiens

The compound results in decreased expression of protein:
- CHEK1 (PMID 38795876)

Interactions in context:
- [the compound affects the susceptibility to Doxorubicin] which results in decreased phosphorylation of ATR protein (PMID 34519926)
- [the compound affects the susceptibility to Doxorubicin] which results in decreased expression of CCNB1 protein (PMID 34519926)
- the compound inhibits the reaction [coptisine results in decreased expression of CCNB1 protein] (PMID 38795876)
- [the compound affects the susceptibility to Doxorubicin] which results in decreased phosphorylation of CDK1 protein (PMID 34519926)
- the compound inhibits the reaction [coptisine results in decreased expression of CDK1 protein] (PMID 38795876)

Effects on cell and tissue processes:
- [the compound affects mitotic cell cycle process] which results in decreased G2/M transition of mitotic cell cycle, in Hep G2 Cells (PMID 38795876)
- [the compound affects mitotic cell cycle process] which results in decreased G2/M transition of mitotic cell cycle, in Hepatocytes, Cell Line, Tumor (PMID 38795876)
- the compound inhibits the reaction [[coptisine affects mitotic cell cycle process] which results in increased G2/M transition of mitotic cell cycle], in Hep G2 Cells (PMID 38795876)
- the compound inhibits the reaction [[the compound affects mitotic cell cycle process] which results in decreased G2/M transition of mitotic cell cycle], in Hepatocytes, Cell Line, Tumor (PMID 38795876)
- the compound affects mitotic cell cycle process, in Hep G2 Cells (PMID 38795876)
- the compound affects mitotic cell cycle process, in Hepatocytes, Cell Line, Tumor (PMID 38795876)
- the compound inhibits the reaction [Doxorubicin results in increased mitotic G2 DNA damage checkpoint signaling], in Precursor Cells, B-Lymphoid, Cell Line, Tumor (PMID 34519926)
- the compound inhibits the reaction [Doxorubicin results in increased mitotic G2 DNA damage checkpoint signaling], in Precursor Cells, T-Lymphoid, Cell Line, Tumor (PMID 34519926)
- the compound promotes the reaction [Doxorubicin results in increased negative regulation of cell population proliferation], in Precursor Cells, B-Lymphoid, Cell Line, Tumor (PMID 34519926)
- the compound promotes the reaction [Doxorubicin results in increased negative regulation of cell population proliferation], in Precursor Cells, T-Lymphoid, Cell Line, Tumor (PMID 34519926)
- the compound promotes the reaction [Doxorubicin results in increased negative regulation of cell population proliferation], in Precursor Cells, B-Lymphoid, Tumor Cells, Cultured (PMID 34519926)
- [the compound co-treated with Doxorubicin] results in increased positive regulation of apoptotic process, in Precursor Cells, T-Lymphoid, Cell Line, Tumor (PMID 34519926)
- [the compound co-treated with Doxorubicin] results in increased positive regulation of apoptotic process, in Precursor Cells, B-Lymphoid, Cell Line, Tumor (PMID 34519926)
- [the compound co-treated with Doxorubicin] results in increased positive regulation of mitotic cell cycle, in Precursor Cells, B-Lymphoid, Cell Line, Tumor (PMID 34519926)
- [the compound co-treated with Doxorubicin] results in increased positive regulation of mitotic cell cycle, in Precursor Cells, T-Lymphoid, Cell Line, Tumor (PMID 34519926)
- [the compound co-treated with Doxorubicin] results in decreased regulation of chromosome segregation, in Precursor Cells, T-Lymphoid, Cell Line, Tumor (PMID 34519926)
- [the compound co-treated with Doxorubicin] results in decreased regulation of chromosome segregation, in Precursor Cells, B-Lymphoid, Cell Line, Tumor (PMID 34519926)
- [the compound co-treated with Doxorubicin] results in decreased regulation of mitotic spindle assembly, in Precursor Cells, B-Lymphoid, Cell Line, Tumor (PMID 34519926)
- [the compound co-treated with Doxorubicin] results in decreased regulation of mitotic spindle assembly, in Precursor Cells, T-Lymphoid, Cell Line, Tumor (PMID 34519926)

Compound: prexasertib (MeSH C000608121)
